Organism: Pseudomonas aeruginosa PAO1
Location: Cell inner membrane; Multi-pass membrane protein
General function: Involved in inorganic phosphate transmembrane transporter activity
Specific function: Low-affinity inorganic phosphate transport. Can also transport arsenate

Metabolites:
Arsenate; Hydrogen ion; Inorganic phosphate; Phosphate

Gene Ontology:
Component: cell part; membrane
Function: anion transmembrane transporter activity; inorganic anion transmembrane transporter activity; inorganic phosphate transmembrane transporter activity; ion transmembrane transporter activity; phosphate transmembrane transporter activity; substrate-specific transmembrane transporter activity; transmembrane transporter activity; transporter activity
Process: anion transport; establishment of localization; inorganic anion transport; ion transport; phosphate transport; transport

Protein: Low-affinity inorganic phosphate transporter 1 (pitA, PA4292)